Possible Homo sapiens genes, matched automatically to the figure's text: GPI, GNPNAT1, OGT, OGA

Caption: The Hexosamine Biosynthetic Pathway (HBP) and O-GlcNAc Cycling. Glucose enters the cells and is enzymatically converted to Glucose-6-phosphate (Glc-6-P) by Hexokinase (HK). Glucose-6-phosphate isomerase (GPI) then converts Glc-6-P to Fructose-6-phosphate (Fruc-6-P), after which approximately 95% of it proceeds to glycolysis and 3–5% is converted to Glucosamine-6-phosphate (GlcN-6-P) by the enzyme Glutamine fructose-6-phosphate amidotransferase (GFAT). Glutamine is required for this enzymatic reaction. This enzymatic reaction also constitutes the rate-limiting step of the HBP. Glucosamine-6-phosphate N-acetyltransferase 1 (GNPNAT1) then utilizes acetyl-CoA to convert GlcN-6-P into N-acetylglucosamine-6-phosphate (GlcNAc-6-P). This is then converted to N-acetylglucosamine-1-phosphate (GlcNAc-1-P) by Phosphoacetylglucosamine mutase 1 (AGM1). Uridine triphosphate (UTP) is then utilized by UDP-N-acetylglucosamine pyrophosphorylase (UAP) to convert GlcNAc-1-P to Uridine diphosphate N-acetylglucosamine (UDP-GlcNAc). O-GlcNAc transferase (OGT) and O-GlcNAcase (OGA) facilitate O-GlcNAc cycling “on and off” serine and threonine amino acid residues of target proteins.
Paper: O-GlcNAcylation and O-GlcNAc Cycling Regulate Gene Transcription: Emerging Roles in Cancer. Matthew P. Parker, et al. Cancers (Basel). 2021 Apr;13(7):1666. PMC8037238, F1
Pathway figure: Hexosamine Biosynthetic Pathway (HBP) and O-GlcNAc Cycling
